Reaction: 3,3',5'-Triiodothyronine <-> 3,3',5'-Triiodothyronine (SABIO-RK)

Homo sapiens: enzyme, SLC7A5 (Q01650), SLC3A2 (P08195). Source: Thyroid hormone transport by the heterodimeric human system L amino acid transporter (PMID 11564694).
  - 3,3',5'-Triiodothyronine => 3,3',5'-Triiodothyronine; rate law Michaelis-Menten; recombinant; pH 7.5, 25 °C; concentration(3,3',5'-Triiodothyronine) 1e-08 to 1e-05 M, Km(3,3',5'-Triiodothyronine) 1.25e-05 M
Rattus norvegicus: enzyme, SLC16A2 (Q8K1P8). Source: Identification of monocarboxylate transporter 8 as a specific thyroid hormone transporter (PMID 12871948).
  - 3,3',5'-Triiodothyronine => 3,3',5'-Triiodothyronine; rate law Michaelis-Menten; recombinant; pH 7.5, 25 °C; concentration(3,3',5'-Triiodothyronine) 1e-09 to 3e-05 M, Km(3,3',5'-Triiodothyronine) 2.2e-06 M